Organism: Mus musculus
Source: PhosphoSitePlus kinase-substrate dataset
Notation: residue and position, then seven residues on each side, with modifiable residues in lower case

Substrates (1):
- Pdha1 (pyruvate dehydrogenase E1 alpha 1): S293 TYRyHGHsMsDPGVs in E1_dh (in vivo, human kinase)

Kinase: Pdk3 (pyruvate dehydrogenase kinase, isoenzyme 3)
